L-valine biosynthesis in Thermotoga petrophila (strain ATCC BAA-488 / DSM 13995 / JCM 10881 / RKU-1)

Class: Amino-acid biosynthesis

Sub-pathway: L-valine from pyruvate
Step 2 of 4: Ketol-acid reductoisomerase (NADP(+)), gene ilvC (Tpet_0370), UniProt A5IJM5, EC 1.1.1.86
  (2R)-2,3-dihydroxy-3-methylbutanoate + NADP(+) = (2S)-2-acetolactate + NADPH + H(+) [RHEA:22068]
  (2R,3R)-2,3-dihydroxy-3-methylpentanoate + NADP(+) = (S)-2-ethyl-2-hydroxy-3-oxobutanoate + NADPH + H(+) [RHEA:13493]
  Cofactors: Mg(2+)
  Evidence for the pathway: by sequence model
Step 3 of 4: Dihydroxy-acid dehydratase, gene ilvD (Tpet_0369), UniProt A5IJM4, EC 4.2.1.9
  (2R)-2,3-dihydroxy-3-methylbutanoate => 3-methyl-2-oxobutanoate + H2O [RHEA:24809]
  (2R,3R)-2,3-dihydroxy-3-methylpentanoate => (S)-3-methyl-2-oxopentanoate + H2O [RHEA:27694]
  Cofactors: [2Fe-2S] cluster, Mg(2+)
  Function: Functions in the biosynthesis of branched-chain amino acids. Catalyzes the dehydration of (2R,3R)-2,3-dihydroxy-3-methylpentanoate (2,3-dihydroxy-3-methylvalerate) into 2-oxo-3-methylpentanoate (2-oxo-3-methylvalerate) and of (2R)-2,3-dihydroxy-3-methylbutanoate (2,3-dihydroxyisovalerate) into 2-oxo-3-methylbutanoate (2-oxoisovalerate), the penultimate precursor to L-isoleucine and L-valine, respectively.
  Evidence for the pathway: by sequence model
